TSA1 (SGD:S000004490)
GO-CAM causal activity model. Organism: Saccharomyces cerevisiae S288C.

Annotated activities:
- TSA1 has kinase regulator activity; input CDC19 [mutant phenotype: PMID 27634403]
- TSA1 has misfolded protein binding; part of cellular response to oxidative stress [direct assay: PMID 15163410]
- TSA1 acts in protein folding (part of cellular response to heat) [direct assay: PMID 15163410]
- TSA1 acts in protein folding (part of cellular response to oxidative stress) [direct assay: PMID 15163410]
- TSA1 acts in DNA protection [mutant phenotype: PMID 19543365]
- TSA1 acts in cellular response to oxidative stress [direct assay, genetic interaction, mutant phenotype: PMID 15051715, PMID 18271751, PMID 8344960]
- TSA1 acts in response to hydroperoxide [mutant phenotype: PMID 15210711]
- TSA1 acts in protein heterooligomerization [physical interaction: PMID 41807831]
- TSA1 acts in protein homooligomerization [direct assay: PMID 41807831]
- TSA1 acts in DNA damage checkpoint signaling [genetic interaction: PMID 19851444]
- TSA1 acts in cell redox homeostasis [direct assay, mutant phenotype: PMID 8344960, PMID 9799566]
- TSA1 acts in protein folding [mutant phenotype: PMID 24022485]
- TSA1 acts in protein folding (part of cellular response to dithiothreitol) [mutant phenotype: PMID 16251355]
- TSA1 acts in regulation of gluconeogenesis [mutant phenotype: PMID 27634403]
- TSA1 has peroxiredoxin activity [direct assay: PMID 17210445]
- TSA1 has ribosome binding [direct assay: PMID 18271751]
- TSA1 has thioredoxin-dependent peroxiredoxin activity [direct assay, mutant phenotype, physical interaction: PMID 41807831, PMID 7961686, PMID 9799566]
Other statements:
- TSA1 (located in cytoplasm) [direct assay: PMID 10681558]
- TSA1 (located in cytoplasm) [direct assay: PMID 8344960]
- TSA1 (located in cytoplasm) [high throughput direct assay: PMID 22842922]
- TSA1 (located in cytosol) [direct assay: PMID 18271751]